Organism: Homo sapiens
EC: 3.5.1.-, 3.2.2.-
Specific function: Removes ADP-ribose from asparatate and glutamate residues in proteins bearing a single ADP-ribose moiety (PubMed:23474714, PubMed:23474712). Inactive towards proteins bearing poly-ADP-ribose (PubMed:23474714, PubMed:23474712). Deacetylates O-acetyl-ADP ribose, a signaling molecule generated by the deacetylation of acetylated lysine residues in histones and other proteins (PubMed:21257746).
Domains: A1pp; (PF01661)

## Gene Ontology
Biological process: purine nucleoside metabolic process; peptidyl-glutamate ADP-deribosylation; protein de-ADP-ribosylation; response to DNA damage stimulus
Cellular component: nucleus; nucleolus; nucleoplasm
Molecular function: ADP-ribosylglutamate hydrolase activity; deacetylase activity; hydrolase activity, acting on glycosyl bonds

## References
PMID 14702039, PMID 15489334, PMID 11780052, PMID 18655026, PMID 23474714, PMID 23474712, PMID 21257746

Protein: ADP-ribose glycohydrolase MACROD2 (gene MACROD2, UniProt A1Z1Q3, HMDBP12405); also called MACRO domain-containing protein 2, O-acetyl-ADP-ribose deacetylase MACROD2, [Protein ADP-ribosylaspartate] hydrolase MACROD2, [Protein ADP-ribosylglutamate] hydrolase MACROD2